Complex Mixtures
Rattus norvegicus, Comparative Toxicogenomics Database, MeSH D045424

Interactions in context:
- [Complex Mixtures co-treated with Sulfadimethoxine] results in increased expression of AKT1 mRNA (PMID 22687987)
- [Complex Mixtures co-treated with Sulfadimethoxine] results in increased expression of HIF1A mRNA (PMID 22687987)
- [Complex Mixtures co-treated with Sulfadimethoxine] results in increased expression of VEGFB mRNA (PMID 22687987)
